G alpha (z) signalling events

Organism: Homo sapiens
Source: Reactome R-HSA-418597

The heterotrimeric G protein G alpha (z), is a member of the G (i) family. Unlike other G alpha (i) family members it lacks an ADP ribosylation site cysteine four residues from the carboxyl terminus and is thus pertussis toxin-insensitive. It inhibits adenylyl cyclase types I, V and VI (Wong Y H et al. 1992). G alpha (z) interacts with the Rap1 GTPase activating protein (Rap1GAP) to attenuate Rap1 signaling. Like all G-proteins G alpha (z) has an intrinsic GTPase activity, but this activity tends to be lower for the pertussis toxin insensitive G-proteins, most strikingly so for G alpha (z), whose kcat value for GTP hydrolysis is 200-fold lower than those of G alpha (s) or G alpha (i) (Grazziano et al. 1989). G alpha (z) knockout mice have disrupted platelet aggregation at physiological concentrations of epinephrine and responses to several neuroactive drugs are altered (Yang et al. 2000). Regulator of G-protein Signalling (RGS) proteins can regulate the activity of G alpha (z) (Soundararajan M et al. 2008).
PMID: 2491850, 1347957, 11313909, 18434541, 10954748, 9032437, 1908722

Parent pathway: GPCR downstream signalling

Steps in order:

Step 1: Liganded Gz-activating GPCRs bind inactive heterotrimeric G-protein Gz
Equation: ADRA2A,B,C:ADR,NAd + Heterotrimeric G-protein Gz (inactive) -> Ligand:GPCR complexes that activate Gz:Heterotrimeric G-protein Gz (inactive)
Location: plasma membrane
Gz is predominantly expressed in the nervous system and platelets. Gz interacts with receptors for many neurotransmitters and neuropeptides, including the adenosine A1, alpha2-adrenergic, dopamine D2, 5-HT1A, muscarinic M2, substance P, and all types of opioid receptors. In addition, Gz is capable of transducing signals from receptors such as the C5a and formyl peptide receptors. All these receptors can also signal via Gi. (Ho & Wong 2001).
Where:
  ADRA2A,B,C:ADR,NAd = complex of ADR, NAd, ADRA2A,B,C
  ADR, NAd = any of ADR, NAd
  ADR = (R)-adrenaline(1+)
  NAd = (R)-noradrenaline(1+)
  ADRA2A,B,C = any of ADRA2A, ADRA2B, ADRA2C
  Heterotrimeric G-protein Gz (inactive) = complex of G-protein alpha (z):GDP, G-protein beta-gamma complex
  G-protein alpha (z):GDP = complex of GNAZ, GDP
  G-protein beta-gamma complex = complex of G-protein gamma subunit, GNB
  G-protein gamma subunit = any of GNG2, GNG3, GNG4, GNG5, GNG7, GNG8, GNGT2, GNG10, GNG11, GNG12, GNG13, GNGT1
  GNB = any of GNB1, GNB2, GNB3, GNB4, GNB5
  Ligand:GPCR complexes that activate Gz:Heterotrimeric G-protein Gz (inactive) = complex of ADRA2A,B,C:ADR,NAd, Heterotrimeric G-protein Gz (inactive)
PMID: 11313909, 10954748
Follows, from another pathway: ADRA2A,B,C bind ADR,NAd (in Adrenaline signalling through Alpha-2 adrenergic receptor)
Followed by: step 2

Step 2: Liganded Gz-activating GPCR acts as a GEF for Gz
Equation: GTP [cytosol] + Ligand:GPCR complexes that activate Gz:Heterotrimeric G-protein Gz (inactive) [plasma membrane] -> GDP [cytosol] + ADRA2A-C:Catecholamine:Heterotrimeric G-protein Gz (active) [plasma membrane]
Catalysed by: Ligand:GPCR complexes that activate Gz:Heterotrimeric G-protein Gz (inactive) [plasma membrane], guanyl-nucleotide exchange factor activity
The liganded receptor undergoes a conformational change, generating a signal that is propagated in a manner that is not completely understood to the G-protein. This stimulates the exchange of GDP for GTP in the G-protein alpha subunit, activating the G-protein.
This event is negatively regulated by some Activators of G protein signaling (AGS) proteins, a class of proteins identified in yeast functional screens for proteins able to activate G protein signaling in the absence of a G protein–coupled receptor (GPCR) (Cismowski et al. 1999, Takesono et al. 1999). AGS proteins contain G protein regulatory (GPR) motifs (also referred to as the GoLoco motif) that bind and stabilize the Galpha subunit in its GDP-bound conformation (Mochizuki et al. 1996, Peterson et al. 2000, Cao et al. 2004, Blumer & Lanier 2014). Some RGS proteins similarly bind to Galpha preventing the exchange of GDP for GTP (Soundararajan et al. 2008).
Where:
  ADRA2A-C:Catecholamine:Heterotrimeric G-protein Gz (active) = complex of ADRA2A,B,C:ADR,NAd, Heterotrimeric G-protein Gz (active)
  Heterotrimeric G-protein Gz (active) = complex of G-protein alpha (z):GTP, G-protein beta-gamma complex
  G-protein alpha (z):GTP = complex of GTP, GNAZ
PMID: 12860983, 15096500, 11313909, 10969064, 10559191, 11024022, 3113327, 3086311, 24302560, 18434541, 9032437, 10471929, 8973305
Followed by: step 3

Step 3: The Ligand:GPCR:Gz complex dissociates
Equation: ADRA2A-C:Catecholamine:Heterotrimeric G-protein Gz (active) [plasma membrane] -> ADR, NAd [extracellular region] + G-protein alpha (z):GTP [plasma membrane] + G-protein beta-gamma complex [plasma membrane] + ADRA2A,B,C [plasma membrane]
The classical view of G-protein signalling is that the G-protein alpha subunit dissociates from the beta:gamma dimer. Activated G alpha (z) and the beta:gamma dimer then participate in separate signaling cascades. Although G protein dissociation has been contested (e.g. Bassi et al. 1996), recent in vivo experiments have demonstrated that dissociation does occur, though possibly not to completion (Lambert 2008).
PMID: 8736705, 18577758
Followed by: step 4, step 12, step 7, step 10
Leads on, in another pathway, to: PAK1:ARHGEF6 complex binds G-protein beta-gamma complex (in G beta:gamma signalling through CDC42); G beta-gamma complex and PIP3 recruit BTK to membrane (in G beta:gamma signalling through BTK); Gbeta:gamma activation of PLC beta (in G beta:gamma signalling through PLC beta); Gbeta:gamma recruits PI3K gamma (in G beta:gamma signalling through PI3Kgamma)

Step 4: Active G alpha (z) binds RGS proteins
Equation: RGS16,17,20 + G-protein alpha (z):GTP -> G alpha (z):GTP:RGS16,17,20
Location: plasma membrane
G Protein Coupled Receptors (GPCR) sense extracellular signals and activate different Guanine nucleotide binding proteins (G proteins). Upon activation, GPCRs can replace the GDP with GTP in the alpha subunit of G proteins. GTP binding modifies the conformation of G alpha proteins and activates them. The Regulator of G protein Signalling (RGS) are GTPase Accelerating Proteins (GAPs) that can directly inhibit the G alpha subunit activity. There are at least 25 different types of RGS proteins known. RGS16, RGS17 and RGS20 can bind and stabilize the transition state of Guanine nucleotide binding protein G(z) subunit alpha (GNAZ) along its path to GTP hydrolysis. Subsequently, this leads to GTP hydrolysis and inactivation of GNAZ, terminating downstream signalling (Neubig & Siderovski 2002, Kach et al. 2012, Goto K et al. 2017). GNAZ inhibits adenylyl cyclase and interacts with Rap1GAP to attenuate Rap1 signaling.
Where:
  RGS16,17,20 = any of RGS17, RGS20, RGS16
  G alpha (z):GTP:RGS16,17,20 = complex of RGS16,17,20, G-protein alpha (z):GTP
PMID: 28502923, 12120503, 18434541
Followed by: step 5

Step 5: G alpha (z) in G alpha (z):RGS complex is inactivated
Equation: G alpha (z):GTP:RGS16,17,20 [plasma membrane] -> G alpha (z):GDP:RGS16,17,20 [plasma membrane] + Pi [cytosol]
Catalysed by: G alpha (z):GTP:RGS16,17,20 [plasma membrane], GTPase activity (active unit: RGS16,17,20) (EC 3.6.5.-)
G Protein Coupled Receptors (GPCR) sense extracellular signals and activate different Guanine nucleotide binding proteins (G proteins). Upon activation, GPCRs can replace the GDP with GTP in the alpha subunit of G proteins. GTP binding modifies the conformation of G alpha proteins and activates them. The Regulator of G protein Signalling (RGS) are GTPase Accelerating Proteins (GAPs) that can directly inhibit the G alpha subunit activity. There are at least 25 different types of RGS proteins known. RGS16, RGS17 and RGS20 can bind and stabilize the transition state of Guanine nucleotide binding protein G(z) subunit alpha (GNAZ). Following this, RGS exerts its GAP activity on GNAZ and facilitates the hydrolyses GTP to GDP. This inactivates GNAZ and terminates downstream signalling (Neubig & Siderovski 2002, Kach et al. 2012, Goto K et al. 2017). GNAZ inhibits adenylyl cyclase and interacts with Rap1GAP to attenuate Rap1 signaling.
Where:
  G alpha (z):GDP:RGS16,17,20 = complex of GNAZ, 2 GDP, RGS16,17,20
PMID: 28502923, 12120503, 18434541
Followed by: step 6

Step 6: G alpha (z):RGS complex dissociates to give inactive G alpha (z)
Equation: G alpha (z):GDP:RGS16,17,20 -> G-protein alpha (z):GDP + RGS16,17,20
Location: plasma membrane
G Protein Coupled Receptors (GPCR) sense extracellular signals and activate different Guanine nucleotide binding proteins (G proteins). Upon activation, GPCRs can replace the GDP with GTP in the alpha subunit of G proteins. GTP binding modifies the conformation of G alpha proteins and activates them. The Regulator of G protein Signalling (RGS) are GTPase Accelerating Proteins (GAPs) that can directly inhibit the G alpha subunit activity. There are at least 25 different types of RGS proteins known. RGS16, RGS17 and RGS20 can bind and stabilize the transition state of Guanine nucleotide binding protein G(z) subunit alpha (GNAZ). Subsequently, RGS proteins in the complex facilitate the hydrolysis of GNAZ:GTP to GNAZ:GDP. Following this, the complex dissociates releasing inactive GNAZ ((Neubig & Siderovski 2002, Kach et al. 2012, Goto K et al. 2017). GNAZ inhibits adenylyl cyclase and interacts with Rap1GAP to attenuate Rap1 signaling.
PMID: 28502923, 12120503, 18434541

Step 7: PKC binds active G alpha (z)
Equation: Protein kinase C conventional and novel isoforms + G-protein alpha (z):GTP -> G-alpha(z):GTP:PKC
Location: plasma membrane
G alpha z (Lounsbury et al. 1991) and G alpha 12 (Kozasa & Gilman, 1996) are excellent in vitro substrates for all three subtypes of protein kinase C (PKC). Activation of PKC in intact platelets by agents such as thrombin, thromboxane A2 (TXA2) analogues and phorbol esters leads to rapid and near-stoichiometric phosphorylation of G alpha z (Carlson et al. 1989). PKC can bind to G alpha z and facilitate its phosphorylation at Ser-27 (Lounsbury et al. 1993). This phosphorylation blocks the interaction of G alpha z with Gbeta:gamma suggesting that it is a regulatory mechanism for attenuating signalling by preventing subunit reassociation.
Where:
  Protein kinase C conventional and novel isoforms = any of Activated conventional protein kinase C, Protein kinase C, novel isoforms:DAG
  Activated conventional protein kinase C = any of Activated PKC alpha, Activated PKC beta, Activated PKC gamma
  Activated PKC alpha = complex of DAG, 2 Ca2+, PS, PRKCA
  DAG = 1,2-diacyl-sn-glycerol
  PS = 3-sn-phosphatidyl-L-serine
  Activated PKC beta = complex of PRKCB, DAG, 3 Ca2+, PS
  Activated PKC gamma = complex of DAG, 3 Ca2+, PS, PRKCG
  Protein kinase C, novel isoforms:DAG = complex of DAG, Protein kinase C, novel isoforms
  Protein kinase C, novel isoforms = any of PRKCD, PRKCE, PRKCH, PRKCQ
  G-alpha(z):GTP:PKC = complex of Protein kinase C conventional and novel isoforms, G-protein alpha (z):GTP
PMID: 2502548, 8429024, 8647866, 1939224, 7559455
Followed by: step 8

Step 8: PKC phosphorylates G alpha (z)
Equation: ATP [cytosol] + G-alpha(z):GTP:PKC [plasma membrane] -> ADP [cytosol] + p(S27)-G-alpha(z):GTP:PKC [plasma membrane]
Catalysed by: G-alpha(z):GTP:PKC [plasma membrane], diacylglycerol-dependent serine/threonine kinase activity (active unit: Protein kinase C conventional and novel isoforms) (EC 2.7.11.13)
G alpha z (Lounsbury et al. 1991) and G alpha 12 (Kozasa & Gilman, 1996) are excellent in vitro substrates for all three subtypes of protein kinase C (PKC). Activation of PKC in intact platelets by agents such as thrombin, thromboxane A2 (TXA2) analogues and phorbol esters leads to rapid and near-stoichiometric phosphorylation of G alpha z (Carlson et al. 1989). The primary phosphorylation site is Ser-27 (Lounsbury et al. 1993). This phosphorylation blocks the interaction of G alpha z with Gbeta:gamma suggesting that it is a regulatory mechanism for attenuating signalling by preventing subunit reassociation.
Where:
  p(S27)-G-alpha(z):GTP:PKC = complex of Protein kinase C conventional and novel isoforms, p(S27)-G protein alpha (z):GTP
  p(S27)-G protein alpha (z):GTP = complex of GTP, p-S27-GNAZ
  p-S27-GNAZ: with O-phospho-L-serine at 27
PMID: 2502548, 8429024, 8647866, 1939224, 7559455
Followed by: step 9

Step 9: G-alpha(z):PKC dissociates to give phosphorylated G alpha (z)
Equation: p(S27)-G-alpha(z):GTP:PKC -> Protein kinase C conventional and novel isoforms + p(S27)-G protein alpha (z):GTP
Location: plasma membrane
G alpha z (Lounsbury et al. 1991) and G alpha 12 (Kozasa & Gilman, 1996) are excellent in vitro substrates for all three subtypes of protein kinase C (PKC). Activation of PKC in intact platelets by agents such as thrombin, thromboxane A2 (TXA2) analogues and phorbol esters leads to rapid and near-stoichiometric phosphorylation of G alpha z (Carlson et al. 1989). PKC can bind to G alpha z and facilitate phosphorylation at Ser-27 (Lounsbury et al. 1993). Subsequently, phosphorylated G alpha z dissociates from the complex. This phosphorylation blocks the interaction of G alpha z with Gbeta:gamma suggesting that it is a regulatory mechanism for attenuating signalling by preventing subunit reassociation.
PMID: 2502548, 8429024, 8647866, 1939224, 7559455

Step 10: G alpha (z) auto-inactivates by hydrolysing GTP to GDP
Equation: G-protein alpha (z):GTP -> G-protein alpha (z):GDP
Location: plasma membrane
Catalysed by: G-protein alpha (z):GTP, GTPase activity (EC 3.6.5.-)
Activated by: RGS proteins active for G alpha (z)
When a ligand activates a G protein-coupled receptor, it induces a conformational change in the receptor (a change in shape) that allows the receptor to function as a guanine nucleotide exchange factor (GEF), stimulating the exchange of GDP for GTP on the G alpha subunit. In the traditional view of heterotrimeric protein activation, this exchange triggers the dissociation of the now active G alpha subunit from the beta:gamma dimer, initiating downstream signalling events. The G alpha subunit has intrinsic GTPase activity and will eventually hydrolyze the attached GTP to GDP, allowing reassociation with G beta:gamma. Additional GTPase-activating proteins (GAPs) stimulate the GTPase activity of G alpha, leading to more rapid termination of the transduced signal. In some cases the downstream effector may have GAP activity, helping to deactivate the pathway. This is the case for phospholipase C beta, which possesses GAP activity within its C-terminal region (Kleuss et al. 1994).
Where:
  RGS proteins active for G alpha (z) = any of RGS4, RGS20, RGS17, RGS19, RGSL1
PMID: 7937899
Follows, from another pathway: Liganded Gi-activating GPCR acts as a GEF for Gi (in G alpha (i) signalling events)
Followed by: step 11

Step 11: Inactive G alpha (z) reassociates with G beta:gamma
Equation: G-protein alpha (z):GDP + G-protein beta-gamma complex -> Heterotrimeric G-protein Gz (inactive)
Location: plasma membrane
The classical model of G-protein signaling suggests that the G-protein dissociates upon GPCR activation. The active G alpha (z) subunit then participates in signaling, until its intrinsic GTPase activity degrades the bound GTP to GDP. The inactive G alpha (z):GDP complex has much higher affinity for the G beta:gamma complex and consequently reassociates.
PMID: 16923326, 15951850
Follows, from another pathway: PDCL promotes formation of G-beta:G-gamma heterodimers (in Cooperation of PDCL (PhLP1) and TRiC/CCT in G-protein beta folding)

Step 12: G alpha (z) inhibits adenylate cyclase
Equation: Adenylate cyclase (Mg2+ cofactor) + G-protein alpha (z):GTP -> G-protein alpha (z):GTP:Adenylate cyclase
Location: plasma membrane
G-proteins in the Gi class inhibit adenylate cyclase activity, decreasing the production of cAMP from ATP, which has many consequences but classically results in decreased activity of Protein Kinase A (PKA). cAMP also activates the cyclic nucleotide-gated ion channels, a process that is particularly important in olfactory cells. Experimental data for this reaction was obtained in vitro using rat G alpha (i) and dog Adenylate Cyclase.
Where:
  Adenylate cyclase (Mg2+ cofactor) = complex of 2 Mg2+, Adenylate cyclase
  Adenylate cyclase = any of ADCY2, ADCY3, ADCY4, ADCY6, ADCY7, ADCY9, ADCY1, ADCY5, ADCY8
  G-protein alpha (z):GTP:Adenylate cyclase = complex of Adenylate cyclase (Mg2+ cofactor), G-protein alpha (z):GTP
PMID: 1347957, 7595566, 8327893
Follows, from another pathway: Liganded Gi-activating GPCR acts as a GEF for Gi (in G alpha (i) signalling events)
Followed by: step 13

Step 13: Adenylate cyclase converts ATP to 3',5'-cyclic AMP (cAMP) and pyrophosphate
Equation: ATP -> cAMP + PPi
Location: cytosol
Catalysed by: Gs-activated adenylate cyclase [plasma membrane], adenylate cyclase activity (EC 4.6.1.1)
Inhibited by: G-protein alpha (z):GTP:Adenylate cyclase [plasma membrane] | G-protein alpha (i):GTP:Adenylate cyclase [plasma membrane]
The activation of adenylyl (adenylate) cyclase (AC) results in the production of adenosine-3',5'-monophosphate i.e. cyclic AMP. Humans have 9 genes encoding membrane-associated AC and one encoding a soluble AC. Two of the classes of heterotrimeric G-proteins are named according to their effect on AC; G(s) stimulates all membrane-bound ACs (the s in G(s) denotes AC stimulatory); the G(i) class inhibits some AC isoforms, particularly 5 and 6. Beta-gamma subunits of heterotrimeric G-proteins can also regulate AC. Ca2+/Calmodulin activates some AC isoforms (1, 8 and 3) but is inhibitory to others (5 and 6).
Where:
  cAMP = 3',5'-cyclic AMP(1-)
  Gs-activated adenylate cyclase = complex of Gs:GTP, Adenylate cyclase (Mg2+ cofactor)
  Gs:GTP = complex of GTP, GNAS
  GNAS = any of GNAS2, GNAS1
  G-protein alpha (i):GTP:Adenylate cyclase = complex of Adenylate cyclase (Mg2+ cofactor), G alpha (i): GTP
  G alpha (i): GTP = complex of GTP, G alpha (i)
  G alpha (i) = any of GNAI3, GNAI1, GNAI2, GNAT3
PMID: 13549488, 14993377
Follows, from another pathway: G alpha (s) activates adenylate cyclase (in Vasopressin regulates renal water homeostasis via Aquaporins)
Leads on, in another pathway, to: PDE3B hydrolyses cAMP to AMP (in G alpha (s) signalling events); PDE3A hydrolyses cAMP to AMP (in G alpha (s) signalling events); cAMP degradation by Phosphodiesterases (in G alpha (s) signalling events); cAMP binds PKA tetramer (in CREB1 phosphorylation through the activation of Adenylate Cyclase); PDE4A hydrolyses cAMP to AMP (in G alpha (s) signalling events)

Members (48): ADCY1, ADCY2, ADCY3, ADCY4, ADCY5, ADCY6, ADCY7, ADCY8, ADCY9, ADRA2A, ADRA2B, ADRA2C, GNAI1, GNAI2, GNAI3, GNAS, GNAT3, GNAZ, GNB1, GNB2, GNB3, GNB4, GNB5, GNG10, GNG11, GNG12, GNG13, GNG2, GNG3, GNG4, GNG5, GNG7, GNG8, GNGT1, GNGT2, PRKCA, PRKCB, PRKCD, PRKCE, PRKCG, PRKCH, PRKCQ, RGS16, RGS17, RGS19, RGS20, RGS4, RGSL1